EC 1.14.99.22: ecdysone 20-monooxygenase (BRENDA)
Synonyms: alpha-ecdysone C-20 hydroxylase, BmE20OHase, Cyp314A1, E-20-M, E20-M, E20M, E20MO, E20OHase, ecdysone 20-hydroxylase, ecdysone 20-monooxygenase, shade, shd
MetaCyc pathways: ecdysone and 20-hydroxyecdysone biosynthesis

Johnson, P.; Rees, H.H The mechanism of C-20 hydroxylation of alpha-ecdysone in the desert locust, Schistocerca gregaria (1977), Biochem. J., 168, 513-520.
Organisms: Schistocerca gregaria
Protein: desert locust
Reaction and mechanism: ecdysone + reduced acceptor + O2 = 20-hydroxyecdysone + acceptor + H2O (NADPH-dependent monooxygenase containing cytochrome P-450, a heme-thiolate protein)
Natural substrates and products: ecdysone + NADPH + O2 -> 20-hydroxyecdysone + NADP+ + H2O (serves as precursor of ecdysterone, the active moulting hormone in larval insects)
Substrates and products: alpha-ecdysone + NADPH + O2 -> 20-hydroxyecdysone + NADP+ + H2O
Cofactors: cytochrome P450 (essential); NADPH
Inhibitors (-): CO (partially reversible by irradiation with monochromatic light); KCN (25% inhibition); Metyrapone (2-methyl-1,2-di-3'-pyridylpropan-1-one, up to 80% inhibition)
KM: 0.00125 mM for alpha-ecdysone
Specific activity: 0.00000562 µmol/min/mg (malphigian tubules, 10000 x g pellet)
Localisation: mitochondrion (membrane bound)
Source tissue: fat body (larval); malpighian tubule
pH optimum: 6.5
Temperature optimum: 35 °C

Keogh, D.P.; Mitchell, M.J.; Crooks, J.R.; Smith, S.L. Effects of the adenylate cyclase activator forskolin and its inactive derivative 1,9-dideoxyforskolin on insect cytochrome P-450 dependent steroid hydroxylase activity (1991), Experientia, 48, 39-41.
Organisms: Drosophila melanogaster, Drosophila melanogaster Canton S, Manduca sexta
Protein: canton S strain [Drosophila melanogaster, Drosophila melanogaster Canton S]; tobacco hornworm [Manduca sexta]
Reaction and mechanism: ecdysone + reduced acceptor + O2 = 20-hydroxyecdysone + acceptor + H2O (NADPH-dependent monooxygenase containing cytochrome P-450, a heme-thiolate protein) [Drosophila melanogaster, Manduca sexta]
Natural substrates and products: ecdysone + NADPH + O2 -> 20-hydroxyecdysone + NADP+ + H2O (serves as precursor of ecdysterone, the active moulting hormone in larval insects) [Drosophila melanogaster, Manduca sexta, Drosophila melanogaster Canton S]
Substrates and products: alpha-ecdysone + NADPH + O2 -> 20-hydroxyecdysone + NADP+ + H2O [Drosophila melanogaster, Manduca sexta, Drosophila melanogaster Canton S]
Cofactors: cytochrome P450 (essential) [Drosophila melanogaster, Manduca sexta]; NADPH [Drosophila melanogaster, Manduca sexta]
Inhibitors (-): 1,9-Dideoxyforskolin (dose dependent inhibition) [Drosophila melanogaster, Manduca sexta]; 7-O-Hemisuccinyl-7-deacetyl-forskolin [Drosophila melanogaster, Manduca sexta]; forskolin (7beta-acetoxy-8,13-epoxy-1alpha,6beta,9alpha-dihydroxylabd-14-en-11-one, adenylate cyclase activator) [Drosophila melanogaster, Manduca sexta]
Specific activity: 0.00000433 µmol/min/mg [Drosophila melanogaster]; 0.0000197 µmol/min/mg (fat body) [Manduca sexta]; 0.0001721 µmol/min/mg (midgut) [Manduca sexta]
Source tissue: fat body (larval) [Drosophila melanogaster, Manduca sexta]; midgut [Manduca sexta]
pH optimum: 6.5 [Drosophila melanogaster, Manduca sexta]

Feyereisen, R.; Durst, F. Ecdysterone biosynthesis: a microsomal cytochrome-P-450-linked ecdysone 20-monooxygenase from tissues of the African migratory locust (1978), Eur. J. Biochem., 88, 37-47.
Organisms: Locusta migratoria migratorioides
Protein: L. migratoria migratorioides: african migration locust
Reaction and mechanism: ecdysone + reduced acceptor + O2 = 20-hydroxyecdysone + acceptor + H2O (NADPH-dependent monooxygenase containing cytochrome P-450, a heme-thiolate protein)
Natural substrates and products: ecdysone + NADPH + O2 -> 20-hydroxyecdysone + NADP+ + H2O (serves as precursor of ecdysterone, the active moulting hormone in larval insects)
Substrates and products: alpha-ecdysone + NADPH + O2 -> 20-hydroxyecdysone + NADP+ + H2O (3beta,14alpha,22,25-pentahydroxy-5beta-cholest-7-en-6-one, the 5alpha-epimer of ecdysone, 2beta-acetoxyecdysone, 3-hydroxyecdysone, 3-dehydro-ecdysone or ecdysterone are not hydroxylated; product: beta-ecdysone, ecdysterone)
Cofactors: cytochrome P450 (essential); NADH (increase of activity, synergism together with NADPH, but cannot substitute NADPH as cofactor); NADPH (ultimate hydrogen donor, cannot be substituted by NADH or ascorbate); NADPH (NADP+ is not effective together with either malate, isocitrate, succinate, but with glucose-6-phosphate 25% of the activity is restored)
Inhibitors (-): 20-hydroxyecdysone (competitive inhibition); 7,8-Benzoflavone; CO (partially reversible by irradiation with monochromatic light); cytochrome c; ecdysterone (competitive inhibition); Metyrapone; NADP+ (competitive inhibition); NEM; nicotinamide; oxidized cytochrome c (reversed by KCN); PCMB; Phospholipase A; Phospholipase C; Piperonylbutoxide; SKF 525A
KM: 0.00027 mM for ecdysone; 0.0105 mM for NADPH
Specific activity: 0.00000017 µmol/min/mg (fat body); 0.00000041 µmol/min/mg (mid- and hindgut); 0.00000075 µmol/min/mg (microsomes, fat body); 0.00000115 µmol/min/mg (malphigian tubules); 0.000003 µmol/min/mg (microsomes, malphigian tubules)
Localisation: microsome (bound to sedimentable membrane)
Source tissue: fat body (larval); malpighian tubule
pH optimum: 6.6
Temperature optimum: 40 °C
Storage: -30°C, microsomal preparations with 30% v/v glycerol

Greenwood, D.R.; Rees, H.H. Ecdysone 20-mono-oxygenase in the desert locust, Schistocerca gregaria (1984), Biochem. J., 223, 837-847.
Organisms: Schistocerca gregaria
Protein: desert locust
Reaction and mechanism: ecdysone + reduced acceptor + O2 = 20-hydroxyecdysone + acceptor + H2O (NADPH-dependent monooxygenase containing cytochrome P-450, a heme-thiolate protein)
Natural substrates and products: ecdysone + NADPH + O2 -> 20-hydroxyecdysone + NADP+ + H2O (serves as precursor of ecdysterone, the active moulting hormone in larval insects)
Substrates and products: alpha-ecdysone + NADPH + O2 -> 20-hydroxyecdysone + NADP+ + H2O
Cofactors: cytochrome P450 (essential); NADH (increase of activity, synergism together with NADPH, but cannot substitute NADPH as cofactor); NADPH
Activators (+): ATP (increase of activity)
Inhibitors (-): 20-hydroxyecdysone (competitive inhibition); Ca2+; CO (partially reversible by irradiation with monochromatic light); EDTA; Metyrapone; Mg2+; Non-ionic detergents (Tween 20, Tween 80 and Triton X-100); Tris/HCl-buffer
KM: 0.00071 mM for ecdysone
Specific activity: 0.0000183 µmol/min/mg
Localisation: mitochondrion (membrane bound)
Source tissue: malpighian tubule
pH optimum: 6.8-8 (potassium phosphate buffer)
Temperature optimum: 35 °C

Weirich, G.F. Ecdysone 20-monooxygenase (1985), Methods Enzymol., 3, 454-458.
Organisms: Manduca sexta
Protein: tobacco hornworm
Reaction and mechanism: ecdysone + reduced acceptor + O2 = 20-hydroxyecdysone + acceptor + H2O (NADPH-dependent monooxygenase containing cytochrome P-450, a heme-thiolate protein)
Natural substrates and products: ecdysone + NADPH + O2 -> 20-hydroxyecdysone + NADP+ + H2O (serves as precursor of ecdysterone, the active moulting hormone in larval insects); ecdysone + NADPH + O2 -> 20-hydroxyecdysone + NADP+ + H2O (alpha-ecdysone, a secretory product of prothoracic glands); ecdysone + NADPH + O2 -> 20-hydroxyecdysone + NADP+ + H2O (last step in biosynthesis of insect molting hormone)
Substrates and products: alpha-ecdysone + NADPH + O2 -> 20-hydroxyecdysone + NADP+ + H2O
Cofactors: cytochrome P450 (essential); NADPH
KM: 0.00183 mM for ecdysone (mitochondrial enzyme system)
Specific activity: 0.0000466 µmol/min/mg (mitochondrial enzyme system)
Stability: bovine serum albumin stabilizes

Grebenok, R.J.; Galbraith, D.W.; Benveniste, I.; Feyereisen, R. Ecdysone 20-monooxygenase , a cytochrome P-450 enzyme from spinach, Spinacia oleracea (1996), Phytochemistry, 42, 927-933.
Organisms: Spinacia oleracea
Reaction and mechanism: ecdysone + reduced acceptor + O2 = 20-hydroxyecdysone + acceptor + H2O (NADPH-dependent monooxygenase containing cytochrome P-450, a heme-thiolate protein); ecdysone + reduced acceptor + O2 = 20-hydroxyecdysone + acceptor + H2O (ecdysteroid biosynthesis regulation)
Natural substrates and products: ecdysone + NADPH + O2 -> 20-hydroxyecdysone + NADP+ + H2O
Substrates and products: alpha-ecdysone + NADPH + O2 -> 20-hydroxyecdysone + NADP+ + H2O
Cofactors: cytochrome P450 (essential); NADPH (ultimate hydrogen donor, cannot be substituted by NADH or ascorbate)
Inhibitors (-): CO (partially reversible by irradiation with monochromatic light); in pure N2 atmosphere, enzyme activity is 50% inhibited due to missing oxygen
KM: 0.025 mM for ecdysone
Specific activity: 0.0021 µmol/min/mg (microsomes)
Localisation: microsome
Source tissue: leaf
Stability: instable, linear activity under standard assay conditions for 10 min
Storage: -80°C, quick frozen membranes, 15% glycerol v/v, at least 1 month; 4°C to -20°C storage for prolonged periods not possible due to unstability of the enzyme, appreciable loss of activity
Purification: not: purification of the enzyme from microsomes failed due to unstability of the enzyme

Shergill, J.K.; Cammack, R.; Chen, J.H.; Fisher, M.J.; Madden, S.; Rees, H.H. EPR spectroscopic characterization of the iron-sulphur proteins and cytochrome P-450 in mitochondria from the insect Spodoptera littoralis (cotton leafworm) (1995), Biochem. J., 307, 719-728.
Organisms: Spodoptera littoralis
Protein: cotton leafworm
Reaction and mechanism: ecdysone + reduced acceptor + O2 = 20-hydroxyecdysone + acceptor + H2O (a cytochrome P-450-dependent steroid hydroxylase as part of the mitochondrial enzyme system with both ferredoxin and cytochrome P-450 components)
Natural substrates and products: ecdysone + NADPH + O2 -> 20-hydroxyecdysone + NADP+ + H2O (serves as precursor of ecdysterone, the active moulting hormone in larval insects)
Substrates and products: alpha-ecdysone + NADPH + O2 -> 20-hydroxyecdysone + NADP+ + H2O
Cofactors: cytochrome P450 (essential); Ferredoxin (isozyme in mitochondria)
Localisation: mitochondrion (membrane bound)
Source tissue: fat body

Weirich, G.F.; Williams, V.P.; Feldlaufer, M.F. Ecdysone 20-hydroxylation in Manduca sexta midgut: kinetic parameters of mitochondrial and microsomal ecdysone 20-monooxygenases (1996), Arch. Insect Biochem. Physiol., 31, 305-312.
Organisms: Manduca sexta
Protein: tobacco hornworm
Reaction and mechanism: ecdysone + reduced acceptor + O2 = 20-hydroxyecdysone + acceptor + H2O (microsomal enzyme system contains NADPH-dependent cytochrome P-450 reductase without a second electron carrier type); ecdysone + reduced acceptor + O2 = 20-hydroxyecdysone + acceptor + H2O (a cytochrome P-450-dependent steroid hydroxylase as part of the mitochondrial enzyme system with both ferredoxin and cytochrome P-450 components)
Natural substrates and products: ecdysone + NADPH + O2 -> 20-hydroxyecdysone + NADP+ + H2O (serves as precursor of ecdysterone, the active moulting hormone in larval insects); ecdysone + NADPH + O2 -> 20-hydroxyecdysone + NADP+ + H2O (last step in biosynthesis of insect molting hormone); ecdysone + NADPH + O2 -> 20-hydroxyecdysone + NADP+ + H2O (midgut microsomes show higher specific activity with 2fold higher Vmax, while total activity is 8-10fold higher in mitochondria)
Substrates and products: alpha-ecdysone + NADPH + O2 -> 20-hydroxyecdysone + NADP+ + H2O
Cofactors: cytochrome P450 (essential); Ferredoxin (isozyme in mitochondria); NADPH
KM: 0.000000367 mM for ecdysone (microsomal enzyme); 0.0000163 mM for ecdysone (mitochondrial enzyme)
Localisation: microsome; mitochondrion
Source tissue: fat body (enzyme is located in mitochondrion); integument; malpighian tubule; midgut (larval, enzyme is located in mitochondrion and microsome); salivary gland

Darvas, B.; Rees, H.H.; Hoggard, N. Ecdysone 20-monooxygenase systems in flesh-flies (diptera: sarcophagidae), Neobellieria bullata and Parasarcophaga argyrostoma (1993), Comp. Biochem. Physiol. B, 105, 765-773.
Organisms: Parasarcophaga argyrostoma, Sarcophaga bullata
Protein: flesh-fly [Parasarcophaga argyrostoma, Sarcophaga bullata]
Reaction and mechanism: ecdysone + reduced acceptor + O2 = 20-hydroxyecdysone + acceptor + H2O (2 different isozymes of mitochondria and microsomes may have different inducers, electron donors, endogenous inhibitors, and physiological optima) [Sarcophaga bullata, Parasarcophaga argyrostoma]
Natural substrates and products: ecdysone + NADPH + O2 -> 20-hydroxyecdysone + NADP+ + H2O [Sarcophaga bullata, Parasarcophaga argyrostoma]
Substrates and products: alpha-ecdysone + NADPH + O2 -> 20-hydroxyecdysone + NADP+ + H2O [Sarcophaga bullata, Parasarcophaga argyrostoma]
Cofactors: cytochrome P450 (essential) [Sarcophaga bullata, Parasarcophaga argyrostoma]; Ferredoxin (isozyme in mitochondria) [Sarcophaga bullata, Parasarcophaga argyrostoma]; NADPH (dependent on) [Sarcophaga bullata, Parasarcophaga argyrostoma]
Inhibitors (-): diquat dibromide [Parasarcophaga argyrostoma, Sarcophaga bullata]; Tween 80 (microsomal isozyme) [Parasarcophaga argyrostoma, Sarcophaga bullata]
Specific activity: 0.00000000617 µmol/min/mg (fat body) [Parasarcophaga argyrostoma]; 0.0000000103 µmol/min/mg (fat body) [Sarcophaga bullata]
Localisation: microsome (microsomal isozyme) [Sarcophaga bullata, Parasarcophaga argyrostoma]; mitochondrion (mitochondrial isozyme) [Sarcophaga bullata, Parasarcophaga argyrostoma]
Source tissue: body wall [Sarcophaga bullata, Parasarcophaga argyrostoma]; fat body (third instar wandering stage larvae 67-68% of total activity, after white prepuparial stage activity is inactivated in fat body) [Sarcophaga bullata, Parasarcophaga argyrostoma]; malpighian tubule [Sarcophaga bullata, Parasarcophaga argyrostoma]; ring gland [Sarcophaga bullata, Parasarcophaga argyrostoma]; trachea (8-9% of total activity) [Sarcophaga bullata, Parasarcophaga argyrostoma]
pH optimum: 7.2 (microsomal isozyme) [Sarcophaga bullata, Parasarcophaga argyrostoma]
Temperature optimum: 30 °C (microsomal isozyme) [Sarcophaga bullata, Parasarcophaga argyrostoma]

Winter, J.; Eckerskorn, C.; Waditschatka, R.; Kayser, H. A microsomal ecdysone-binding cytochrome P-450 from the insect Locusta migratoria purified by sequential use of type-II and type-I ligands (2001), Biol. Chem., 382, 1541-1549.
Organisms: Locusta migratoria migratorioides
Protein: migration locust
Natural substrates and products: ecdysone + NADPH + O2 -> 20-hydroxyecdysone + NADP+ + H2O
Substrates and products: alpha-ecdysone + NADPH + O2 -> 20-hydroxyecdysone + NADP+ + H2O
Cofactors: cytochrome P450 (essential); NADPH
Localisation: microsome
Source tissue: malpighian tubule (last instar larvae)
Subunits: ? * 60000, SDS-PAGE
Molecular weight: 60000 Da (? * 60000, SDS-PAGE)
Cloning: cloned CYP6H1 cDNA is probably identical with purified enzyme
Purification: solubilization of the enzyme from microsomes with detergent Synperonic NP10

Horike, N.; Sonobe, H. Ecdysone 20-monooxygenase in eggs of the silkworm, Bombyx mori: enzymatic properties and developmental changes (1999), Arch. Insect Biochem. Physiol., 41, 9-17.
Organisms: Bombyx mori
Protein: silkworm
Reaction and mechanism: ecdysone + reduced acceptor + O2 = 20-hydroxyecdysone + acceptor + H2O (NADPH-dependent monooxygenase containing cytochrome P-450, a heme-thiolate protein)
Natural substrates and products: ecdysone + NADPH + O2 -> 20-hydroxyecdysone + NADP+ + H2O
Substrates and products: alpha-ecdysone + NADPH + O2 -> 20-hydroxyecdysone + NADP+ + H2O
Cofactors: cytochrome P450 (essential); NADPH
Inhibitors (-): KK-42 (i.e. 1-benzyl-5[(E)-2,6-dimethyl-1,5-heptadienyl]imidazole); Metyrapone
Localisation: microsome
Source tissue: enzyme activity measured in diapause and non-diapause egg subcellular preparations
pH optimum: 7.5
pH range: 6-8.5
Temperature optimum: 35 °C

Horike, N.; Takemori, H.; Nonaka, Y.; Sonobe, H.; Okamoto, M. Molecular cloning of NADPH-cytochrome P-450 oxidoreductase from silkworm eggs (2000), Eur. J. Biochem., 267, 6914-6920.
Organisms: Bombyx mori
Protein: silkworm
Natural substrates and products: ecdysone + NADPH + O2 -> 20-hydroxyecdysone + NADP+ + H2O
Substrates and products: alpha-ecdysone + NADPH + O2 -> 20-hydroxyecdysone + NADP+ + H2O; recombinant GST-fusion protein, expressed in E. coli, is also able to transfer electrons from NADPH to a microsomal steroid hydroxylase p-450 and support steroidogenesis
Cofactors: cytochrome P450 (essential); NADPH
Specific activity: 27 µmol/min/mg (recombinant GST-fusion protein, purified)
Source tissue: immunological analysis of enzyme content in diapause and non-diapause egg microsomes
Subunits: ? * 77700, sequence determination; ? * 103000, SDS-PAGE, recombinant GST-fusion protein
Molecular weight: 77700 Da (? * 77700, sequence determination); 103000 Da (? * 103000, SDS-PAGE, recombinant GST-fusion protein)
Cloning: cDNA isolated from non-diapause eggs, expression in Escherichia coli BL21 as GST-fusion protein
Purification: recombinant GST-fusion protein

Mitchell, M.J.; Crooks, J.R.; Keogh, D.P.; Smith, S.L. Ecdysone 20-monooxygenase activity during larval-pupal-adult development of the tabacco hornworm, Manduca sexta (1999), Arch. Insect Biochem. Physiol., 41, 24-32.
Organisms: Manduca sexta
Protein: tobacco hornworm
Natural substrates and products: ecdysone + NADPH + O2 -> 20-hydroxyecdysone + NADP+ + H2O
Substrates and products: alpha-ecdysone + NADPH + O2 -> 20-hydroxyecdysone + NADP+ + H2O
Source tissue: fat body (larval); midgut (larval); investigation of enzyme activity in fat body and midgut gland during developmental stages from egg to adult

Boecking, D.; Dauphin-Villemant, C.; Lafont, R. Metabolism of 3-dehydroecdysone in the crayfish Orconectes limosus (1995), Eur. J. Entomol., 92, 63-74.
Organisms: Faxonius limosus
Protein: crayfish
Substrates and products: alpha-ecdysone + NADPH + O2 -> 20-hydroxyecdysone + NADP+ + H2O
Source tissue: abdominal ganglion; antennal gland; epidermis; gonad; midgut; ovary

Alekseeva, L.I. Ecdysone 20-monooxygenase activity of cytochrome P450 in Ajuga reptans L. plants and cell culture (2004), Appl. Biochem. Microbiol., 40, 135-139.
Organisms: Ajuga reptans
Natural substrates and products: ecdysone + AH2 + O2 -> 20-hydroxyecdysone + A + H2O
Source tissue: callus; leaf (highest activity during vegetation stage, i.e. May)

Petryk, A.; Warren, J.T.; Marques, G.; Jarcho, M.P.; Gilbert, L.I.; Kahler, J.; Parvy, J.P.; Li, Y.; Dauphin-Villemant, C.; O'Connor, M.B. Shade is the Drosophila P450 enzyme that mediates the hydroxylation of ecdysone to the steroid insect molting hormone 20-hydroxyecdysone (2003), Proc. Natl. Acad. Sci. USA, 100, 13773-13778.
Organisms: Drosophila melanogaster
Protein: shd (Q9VUF8)
Natural substrates and products: ecdysone + AH2 + O2 -> 20-hydroxyecdysone + A + H2O
Source tissue: epidermis; fat body; malpighian tubule; midgut
Cloning: expression in S2 cells
Names used: shade; shd

Rewitz, K.F.; Rybczynski, R.; Warren, J.T.; Gilbert, L.I. The Halloween genes code for cytochrome P450 enzymes mediating synthesis of the insect moulting hormone (2006), Biochem. Soc. Trans., 34, 1256-1260.
Organisms: Manduca sexta
Protein: enzyme expression correlates with the hemolymph ecdosteroid titre during larval and pupal development
Source tissue: expression in tissues peripheral to the prothoracic glands mainly during the fifth instar
Names used: shd

Rewitz, K.F.; Rybczynski, R.; Warren, J.T.; Gilbert, L.I. Developmental expression of Manduca shade, the P450 mediating the final step in molting hormone synthesis (2006), Mol. Cell. Endocrinol., 247, 166-174.
Organisms: Manduca sexta
Protein: Q2EMR3
Substrates and products: alpha-ecdysone + NADPH + O2 -> 20-hydroxyecdysone + NADP+ + H2O
Source tissue: epidermis; fat body (three successive peaks of expression during the fifth instar and the beginning of larval development); malpighian tubule (three successive peaks of expression during the fifth instar and the beginning of larval development); midgut (three successive peaks of expression during the fifth instar and the beginning of larval development)
Names used: Cyp314A1; E20MO

Mitchell, M.J.; Brescia, A.I.; Smith, S.L.; Morgan, E.D. Effects of the compounds 2-methoxynaphthoquinone, 2-propoxynaphthoquinone, and 2-isopropoxynaphthoquinone on ecdysone 20-monooxygenase activity (2007), Arch. Insect Biochem. Physiol., 66, 45-52.
Organisms: Aedes aegypti, Drosophila melanogaster, Manduca sexta
Protein: females [Aedes aegypti]
Natural substrates and products: ecdysone + AH2 + O2 -> 20-hydroxyecdysone + A + H2O (the enzyme is responsible for the conversion of the molting hormone ecdysone to its more physiologically active metabolite, 20-hydroxyecdysone) [Drosophila melanogaster, Aedes aegypti, Manduca sexta]
Substrates and products: ecdysone + NADPH + H+ + O2 -> 20-hydroxyecdysone + NADP+ + H2O [Drosophila melanogaster, Aedes aegypti, Manduca sexta]
Cofactors: cytochrome P450 (a cytochrome P450-dependent hydroxylase) [Drosophila melanogaster, Aedes aegypti, Manduca sexta]; NADPH [Drosophila melanogaster, Aedes aegypti]
Metals and ions: Fe2+ (a cytochrome P450-dependent hydroxylase) [Drosophila melanogaster, Aedes aegypti, Manduca sexta]
Inhibitors (-): 2-isopropoxy-1,4-naphthoquinone (synthetic compound) [Aedes aegypti, Drosophila melanogaster, Manduca sexta]; 2-methoxy-1,4-naphthoquinone (isolated from the leaves of Impatiens glandulifera) [Aedes aegypti, Drosophila melanogaster, Manduca sexta]; 2-propoxy-1,4-naphthoquinone (synthetic compound) [Aedes aegypti, Drosophila melanogaster, Manduca sexta]; inhibition profiles [Aedes aegypti, Drosophila melanogaster, Manduca sexta]
Source tissue: abdomen [Aedes aegypti]; fat body (from fifth instar larvae) [Manduca sexta]; larva (fifth instar larvae) [Manduca sexta]; larva (wandering stage third instar larvae) [Drosophila melanogaster]; midgut (from fifth instar larvae) [Manduca sexta]
pH optimum: 7.5 (assay at) [Drosophila melanogaster, Aedes aegypti, Manduca sexta]
Names used: E-20-M [Drosophila melanogaster, Aedes aegypti, Manduca sexta]

Chentsova, N.A.; Gruntenko, N.E.; Rauschenbach, I.Y. Ecdysone 20-monooxygenase activity in Drosophila virilis strains varying in ecdysteroid response to heat stress (2007), Russ. J. Genet., 43, 829-830.
Organisms: Drosophila virilis
Natural substrates and products: ecdysone + AH2 + O2 -> 20-hydroxyecdysone + A + H2O
Activators (+): heat stress induces activity of ecdysone 20-monooxygenase in Drosophila females and enzyme activity correlates with the level of 20-hydroxyecdysone
Specific activity: wild-type and mutant enzyme activities at different temperatures, overview
Variants: wild type and mutant strain females differ by the mode of heat stress response of ecdysone and 20-hydroxyecdysone at 38°C
Names used: E20MO

Maeda, S.; Nakashima, A.; Yamada, R.; Hara, N.; Fujimoto, Y.; Ito, Y.; Sonobe, H. Molecular cloning of ecdysone 20-hydroxylase and expression pattern of the enzyme during embryonic development of silkworm Bombyx mori (2008), Comp. Biochem. Physiol. B, 149, 507-516.
Organisms: Bombyx mori
Protein: CYP314a1 (Q3LFR2)
Natural substrates and products: ecdysone + NADPH + O2 -> 20-hydroxyecdysone + NADP+ + H2O
Cofactors: cytochrome P450; NADPH
Source tissue: egg (nondiapause egg)
Cloning: into a pSTBlue-1 Acceptor vector for sequencing, recombinant baculovirus harboring the BmE20OHase cDNA is constructed using the BAC-TO-BAC baculovirus expression system
Names used: BmE20OHase; E20OHase; ecdysone 20-hydroxylase; ecdysone 20-monooxygenase

Rauschenbach, I.; Gruntenko, N.; Chentsova, N.; Adonyeva, N.; Alekseev, A. Role of ecdysone 20-monooxygenase in regulation of 20-hydroxyecdysone levels by juvenile hormone and biogenic amines in Drosophila (2008), J. Comp. Physiol. B, 178, 27-32.
Organisms: Drosophila melanogaster, Drosophila virilis
Protein: wild-type strain Canton S, octopamineless strain Tbetah nM18 [Drosophila melanogaster]; wild-type strain 101 [Drosophila virilis]
Natural substrates and products: ecdysone + NADPH + O2 -> 20-hydroxyecdysone + NADP+ + H2O [Drosophila melanogaster, Drosophila virilis]
Cofactors: cytochrome P450 [Drosophila melanogaster, Drosophila virilis]; NADPH [Drosophila melanogaster, Drosophila virilis]
Activators (+): Juvenile hormone [Drosophila virilis]; L-dihydroxyphenylalanine [Drosophila virilis]; octopamine [Drosophila melanogaster, Drosophila virilis]
Expression: up-regulated (L-dihydroxyphenylalanine and octopamine feeding increases ecdysone 20-monooxygenase activity by a factor of 1.6 and 1.7, respectively) [Drosophila virilis]
pH optimum: 7.5 (activity assay) [Drosophila melanogaster, Drosophila virilis]
Temperature optimum: 35 °C (activity assay) [Drosophila melanogaster, Drosophila virilis]
Names used: E20MO [Drosophila melanogaster, Drosophila virilis]; ecdysone 20-monooxygenase [Drosophila melanogaster, Drosophila virilis]

Drummond, C.A.; Vandock, K.P.; Smith, S.L.; Fioravanti, C.F. Cyclic 3',5' guanosine monophosphate and larval midgut ecdysone 20-monooxygenase activity of the tobacco hornworm, Manduca sexta (2010), Comp. Biochem. Physiol. B, 157, 33-38.
Organisms: Manduca sexta
Activators (+): dibutyryl-cGMP (activates E20M activity by 50fold, diminished by injections of guanylate cyclase inhibitors alone or combined with ecdysone agonist RH-5849); no activation by dibutyryl cAMP, cGMP, or cAMP
Inhibitors (-): 1H-[1,2,4]oxadizolo[4,3-a]-quinoxalin-1-one (a guanylate cyclase inhibitor, applied with ecdysone agonist RH-5849 results in 63% reduced E20M activity); 6-anilinoquinoline-5,6-quinone (LY-38583, a guanylate cyclase inhibitor, applied with ecdysone agonist RH-5849 results in 80% reduced E20M activity, addition of guanylate cyclase activator S levels the activity to 78% of control activity); methylene blue (a guanylate cyclase inhibitor, applied with ecdysone agonist RH-5849 results in 86% reduced E20M activity, reversed by addition of dibutyryl-cGMP/theophylline to 87% of control activity); inhibitory effects of guanylate cyclase inhibitors with RH-5849 in vivo, overview
Source tissue: larva (during the last larval stadium of the midgut, E20M activity increases 50fold coincident with wandering onset); midgut (during the last larval stadium of the midgut, E20M activity increases 50fold coincident with wandering onset)
pH optimum: 7.5 (assay at)
Names used: E20M

Suzuki, T.; Sakurai, S.; Iwami, M. Physiological requirements for 20-hydroxyecdysone-induced rectal sac distention in the pupa of the silkworm, Bombyx mori (2010), J. Insect Physiol., 56, 673-677.
Organisms: Bombyx mori
Activators (+): 20-hydroxyecdysone (injection of 20-hydroxyecdysone stimulates ecdysone 20-hydroxylase activity in the midgut)
Function: in the pupa of the silkworm, Bombyx mori, the rectal sac is an essential organ that operates as a repository for degraded ecdysteroids, and it can be distended by administration of 20-hydroxyecdysone
Expression: ecdysone 20-hydroxylase expression is not induced by 20-hydroxyecdysone
Source tissue: larva; pupa (in the pupa of Bombyx mori, the rectal sac is an essential organ that operates as a repository for degraded ecdysteroids, and it can be distended by administration of 20-hydroxyecdysone. rectal sac distention appears 4 days after 20-hydroxyecdysone administration)
Names used: ecdysone 20-hydroxylase

Vandock, K.P.; Drummond, C.A.; Smith, S.L.; Fioravanti, C.F. Midgut and fatbody mitochondrial transhydrogenase activities during larval-pupal development of the tobacco hornworm, Manduca sexta (2010), J. Insect Physiol., 56, 774-779.
Organisms: Manduca sexta
Natural substrates and products: ecdysone + NADPH + H+ + O2 -> 20-hydroxyecdysone + NADP+ + H2O; E20-M preferentially uses NADPH in catalyzing ecdysone conversion to the physiologically active molting hormone, 20-hydroxyecdysone
Cofactors: NADPH (preferred cofactor)
Function: physiological and developmental significance of the mitochondrial, NADPH-forming energy-linked transhydrogenations, that catalyzes a reversible hydride ion transfer between NADP(H) and NAD(H), for E20-M activity. NADPH-forming activity occurs as a nonenergy- or energy-linked activity with energy for the latter derived from either electron transport-dependent NADH or succinate utilization, or ATP hydrolysis by Mg2+-dependent ATPase, overview; physiological function (essential need for conversion of the molting hormone, ecdysone, to its physiologically active form, 20-hydroxyecdysone by E20-M during the post-embryonic development)
Localisation: mitochondrion
Source tissue: fat body; midgut (during the ten-day developmental period preceding the larval-pupal molt, fifth larval instar, onset of wandering behavior and a 50fold increase in ecdysone 20-monooxygenase activity occur)
Names used: E20-M

Marchal, E.; Verlinden, H.; Badisco, L.; Van Wielendaele, P.; Vanden Broeck, J. RNAi-mediated knockdown of Shade negatively affects ecdysone-20-hydroxylation in the desert locust, Schistocerca gregaria (2012), J. Insect Physiol., 58, 890-896.
Organisms: Schistocerca gregaria
Protein: H9MFM9 (gene SgShd)
Natural substrates and products: ecdysone + AH2 + O2 -> 20-hydroxyecdysone + A + H2O
Function: malfunction (RNAi-mediated knockdown of Shade negatively affects ecdysone-20-hydroxylation in the desert locust); physiological function (in the desert locust, the Halloween gene SgShd plays a role in the biosynthesis of 20-hydroxyecdysone)
Variants: RNAi knockdown of gene SgShd, mutant phenotype in the fifth larval stage, temporal profiling of fifth larval stage, overview
Cloning: gene SgShd, DNA and amino acid sequence determination and analysis
Names used: shade

Kong, Y.; Liu, X.P.; Wan, P.J.; Shi, X.Q.; Guo, W.C.; Li, G.Q. The P450 enzyme Shade mediates the hydroxylation of ecdysone to 20-hydroxyecdysone in the Colorado potato beetle, Leptinotarsa decemlineata (2014), Insect Mol. Biol., 23, 632-643 .
Organisms: Leptinotarsa decemlineata
Protein: Cyp314a1 (V5K5L7) (Colorado potato beetle)
Natural substrates and products: ecdysone + reduced acceptor + O2 -> 20-hydroxyecdysone + acceptor + H2O
Cofactors: heme
Function: malfunction (enzyme knockdown causes larval lethality, delayed development and affects pupation)
Source tissue: adult; egg; larva; pupa
Cloning: expressed in Sf9 insect cells
Names used: Cyp314A1; E20MO; ecdysone 20-monooxygenase; shade; shd

Drummond, C.; Molina, M.; Taliansky, S.; Breidenbach, C.; Fioravanti, C. Effects of quinizarin and five synthesized derivatives on fifth larval instar midgut ecdysone 20-monooxygenase activity of the tobacco hornworm Manduca sexta (2014), Int. J. Zool., 2014, 261512 .
Organisms: Manduca sexta
Protein: tobacco hornworm
Substrates and products: ecdysone + NADPH + O2 -> 20-hydroxyecdysone + NADP+ + H+ + H2O
Activators (+): 9-methoxy-1,4-anthraquinone (about 125% activity at 0.001 mM)
Inhibitors (-): 1,4-anthraquinone (about 20% residual activity at 10 mM); 2-methoxy-1,4-anthraquinone (about 18% residual activity at 1 mM); 9-hydroxy-1,4-anthraquinone (about 40% residual activity at 10 mM); 9-methoxy-1,4-anthraquinone (about 45% residual activity at 10 mM); 2-hydroxy-1,4-anthraquinone is essentially without effect on enzyme activity; quinizarin (about 60% residual activity at 10 mM)
IC50: 0.04 mM for 2-methoxy-1,4-anthraquinone (at pH 7.5 and 35°C); 0.3 mM for 1,4-anthraquinone (at pH 7.5 and 35°C); 1 mM for 9-hydroxy-1,4-anthraquinone (at pH 7.5 and 35°C); 2 mM for 9-methoxy-1,4-anthraquinone (at pH 7.5 and 35°C); 60 mM for quinizarin (at pH 7.5 and 35°C)
Source tissue: larva; midgut (fifth larval instar midgut)
Names used: E20M; ecdysone 20-monooxygenase